UDP-N-acetyl-D-glucosamine:undecaprenyl-phosphate N-acetyl-D-glucosamine phosphotransferase
KEGG reaction R08856

Equation
UDP-N-acetyl-alpha-D-glucosamine + di-trans,poly-cis-Undecaprenyl phosphate <=> N-Acetyl-D-glucosaminyldiphosphoundecaprenol + UMP

Compounds
- UDP-N-acetyl-alpha-D-glucosamine (C00043, C17H27N3O17P2)
- UMP (C00105, C9H13N2O9P)
- N-Acetyl-D-glucosaminyldiphosphoundecaprenol (C01289, C63H105NO12P2)
- di-trans,poly-cis-Undecaprenyl phosphate (C17556, C55H91O4P)

Substrate-product pairs
- UDP-N-acetyl-alpha-D-glucosamine / UMP (RC00002)
- N-Acetyl-D-glucosaminyldiphosphoundecaprenol / di-trans,poly-cis-Undecaprenyl phosphate (RC00002)

Enzymes
- UDP-N-acetylglucosamine---undecaprenyl-phosphate N-acetylglucosaminephosphotransferase (EC 2.7.8.33)

Orthologs
- UDP-GlcNAc:undecaprenyl-phosphate/decaprenyl-phosphate GlcNAc-1-phosphate transferase (wecA, tagO, K02851): E. coli rfe

Comment
- Same as: R12859

Cross-references
- RHEA: 28093
